Dimethylallyl diphosphate biosynthesis in Streptomyces coelicolor (strain ATCC BAA-471 / A3(2) / M145)

Class: Isoprenoid biosynthesis

Sub-pathway: dimethylallyl diphosphate from (2E)-4-hydroxy-3-methylbutenyl diphosphate
Step 1 of 1: 4-hydroxy-3-methylbut-2-enyl diphosphate reductase, gene ispH (SCO5058), UniProt Q9FBM1, EC 1.17.7.4
  isopentenyl diphosphate + 2 oxidized [2Fe-2S]-[ferredoxin] + H2O = (2E)-4-hydroxy-3-methylbut-2-enyl diphosphate + 2 reduced [2Fe-2S]-[ferredoxin] + 2 H(+) [RHEA:24488]
  dimethylallyl diphosphate + 2 oxidized [2Fe-2S]-[ferredoxin] + H2O = (2E)-4-hydroxy-3-methylbut-2-enyl diphosphate + 2 reduced [2Fe-2S]-[ferredoxin] + 2 H(+) [RHEA:24825]
  Cofactors: [4Fe-4S] cluster
  Evidence for the pathway: by sequence model

Sub-pathway: dimethylallyl diphosphate from isopentenyl diphosphate
Step 1 of 1: Isopentenyl-diphosphate Delta-isomerase, gene idi (SCO6750), UniProt Q9X7Q6, EC 5.3.3.2
  isopentenyl diphosphate = dimethylallyl diphosphate [RHEA:23284]
  Cofactors: Mg(2+), Mn(2+)
  Location: Cytoplasm
  Evidence for the pathway: by sequence model
